CDC5L core complex

Organism: Homo sapiens

Subunits:
Pre-mRNA-splicing factor SPF27 (BCAS2, UniProt O75934). Component of the PRP19-CDC5L complex that forms an integral part of the spliceosome and is required for activating pre-mRNA splicing. May have a scaffolding role in the spliceosome assembly as it contacts all other components of the core complex. The PRP19-CDC5L complex may also play a role in the response to DNA damage (DDR).
Cell division cycle 5-like protein (CDC5L, UniProt Q99459). DNA-binding protein involved in cell cycle control. May act as a transcription activator. Component of the PRP19-CDC5L complex that forms an integral part of the spliceosome and is required for activating pre-mRNA splicing. The PRP19-CDC5L complex may also play a role in the response to DNA damage (DDR).
Translational activator GCN1 (GCN1L1, UniProt Q92616). Acts as a translation activator that mediates translational control and perform an EF3-related function on the ribosome by regulating GCN2 protein kinase (EIF2AK1-4) activity.
Heat shock cognate 71 kDa protein (HSPA8, UniProt P11142). Acts as a repressor of transcriptional activation. Inhibits the transcriptional coactivator activity of CITED1 on Smad-mediated transcription. Chaperone. Component of the PRP19-CDC5L complex that forms an integral part of the spliceosome and is required for activating pre-mRNA splicing. May have a scaffolding role in the spliceosome assembly as it contacts all other components of the core complex. Binds bacterial lipopolysaccharide (LPS) et mediates LPS-induced inflammatory response, including TNF secretion by monocytes. Participates in the ER-associated degradation (ERAD) quality control pathway in conjunction with J domain-containing co-chaperones and the E3 ligase CHIP.
Pleiotropic regulator 1 (PLRG1, UniProt O43660). Component of the PRP19-CDC5L complex that forms an integral part of the spliceosome and is required for activating pre-mRNA splicing.
Pre-mRNA-processing factor 19 (PRPF19, UniProt Q9UMS4), EC 6.3.2.-. Plays a role in DNA double-strand break (DSB) repair and pre-mRNA splicing reaction. Binds double-stranded DNA in a sequence-nonspecific manner. Acts as a structural component of the nuclear framework. May also serve as a support for spliceosome binding and activity. Essential for spliceosome assembly in a oligomerization-dependent manner and might also be important for spliceosome stability. May have E3 ubiquitin ligase activity. The PSO4 complex is required in the DNA interstrand cross-links (ICLs) repair process. Overexpression of PRPF19 might extend the cellular life span by increasing the resistance to stress or by improving the DNA repair capacity of the cells